Carboxyphosphamide (cpd04807) in ModelSEED biochemistry

formula C7H14Cl2N2O4P, charge -1, mass 291.0; SMILES NP(=O)(OCCC(=O)[O-])N(CCCl)CCCl; InChIKey QLAKAJLYYGOZQL-UHFFFAOYSA-M

Synonyms: Carboxycyclophosphamide

KEGG C07646

Formed in:
- H2O + NAD + Aldophosphamide <=> NADH + 2 H+ + Carboxyphosphamide (rxn11810, EC 1.2.1.5)
- H2O + NADP + Aldophosphamide <=> NADPH + 2 H+ + Carboxyphosphamide (rxn11811, EC 1.2.1.5)
- Nornitrogen mustard => Carboxyphosphamide (rxn11812)